Drug: Fulranumab (USAN/INN)
KEGG drug D09907

Properties
* Formula: C6446H9930N1718O2018S50
* Exact mass: 145293.3250
* Mol weight: 145383.46
* Type: Peptide Monoclonal antibody
* Sequence: (Heavy chain) EVQLVESGGG LVQPGGSLRL SCAASGFTLR SYSMNWVRQA PGKGLEWVSY ISRSSHTIFY ADSVKGRFTI SRDNAKNSLY LQMDSLRDED TAMYYCARVY SSGWHVSDYF DYWGQGILVT VSSASTKGPS VFPLAPCSRS TSESTAALGC LVKDYFPEPV TVSWNSGALT SGVHTFPAVL QSSGLYSLSS VVTVPSSNFG TQTYTCNVDH KPSNTKVDKT VERKCCVECP PCPAPPVAGP SVFLFPPKPK DTLMISRTPE VTCVVVDVSH EDPEVQFNWY VDGVEVHNAK TKPREEQFNS TFRVVSVLTV VHQDWLNGKE YKCKVSNKGL PAPIEKTISK TKGQPREPQV YTLPPSREEM TKNQVSLTCL VKGFYPSDIA VEWESNGQPE NNYKTTPPML DSDGSFFLYS KLTVDKSRWQ QGNVFSCSVM HEALHNHYTQ KSLSLSPGK (Light chain) AIQLTQSPSS LSASVGDRVT ITCRASQGIS SALAWYQQKP GKAPKLLIYD ASSLESGVPS RFSGSGSGTD FTLTISSLQP EDFATYYCQQ FNSYPLTFGG GTKVEIKRTV AAPSVFIFPP SDEQLKSGTA SVVCLLNNFY PREAKVQWKV DNALQSGNSQ ESVTEQDSKD STYSLSSTLT LSKADYEKHK VYACEVTHQG LSSPVTKSFN RGEC (Disulfide bridge: H22-H96, H150-H206, H263-H323, H369-H427, H225-H'225, H226-H'226, H229-H'229, H232-H'232, L23-L88, L134-L194, H137-L214)

Efficacy
* Analgesic, Anti-nerve growth factor antibody

Targets
* NGF

Pathways of the targets
* MAPK signaling pathway (hsa04010)
* Apoptosis (hsa04210)
* Neurotrophin signaling pathway (hsa04722)

Classification
* Target-based classification of drugs > Signaling molecules and receptors > Cytokines > Growth factors (RTK-binding) > NGF

Comment
* Treatment of pain

Cross-references
* CAS: 902141-80-4
* PubChem: 124490614
